A pathway in Homo sapiens.

Interactions (the order is not curated; it follows the arrows of the diagram):
1. PTGER3:PTGER2:PTGER1:PTGER4 complex leads to Src
2. Src leads to MMP1
3. MMP1 leads to EGF
4. EGFR leads to KRAS:NRAS:HRAS complex
5. KRAS:NRAS:HRAS complex leads to PI3KB (PIK3CB):PI3KD (PIK3CD):PI3KG (PIK3CG):PI3KA (PIK3CA) complex
6. KRAS:NRAS:HRAS complex leads to BRAF
7. PI3KB (PIK3CB):PI3KD (PIK3CD):PI3KG (PIK3CG):PI3KA (PIK3CA) complex leads to AKT1:AKT2:AKT3 complex
8. AKT1:AKT2:AKT3 complex leads to COX-2 (PTGS2)
9. BRAF leads to ERK1 (MAPK3):ERK2 (MAPK1) complex
10. ERK1 (MAPK3):ERK2 (MAPK1) complex leads to COX-2 (PTGS2)
11. Arachidonic acid leads to PGE2 (PTGES2) (promoted by COX-2 (PTGS2))
12. cPLA (PLA1A) leads to mitochondria (promoted by ERK1 (MAPK3):ERK2 (MAPK1) complex)
13. mitochondria leads to Arachidonic acid (promoted by COX-2 (PTGS2))
14. Arachidonic acid leads to PGE2 (PTGES2)
15. nucleus leads to CYP19A1
16. CYP19A1 leads to E2
17. E2 leads to ESR1:E2 complex
18. ESR1:E2 complex leads to Src
19. ESR1:E2 complex leads to ESR1:E2 complex

Genes and proteins (26): ESR1, KRAS, NRAS, HRAS, PIK3CB, PIK3CD, PIK3CG, AKT1, AKT2, AKT3, MAPK3, MAPK1, CYP19A1, PTGES2, BRAF, PIK3CA, EGF, PTGS2, EGFR, MMP1, SRC, PLA1A, PTGER3, PTGER2, PTGER1, PTGER4

Metabolites: Arachidonic acid (CHEBI:15843), E2 (CHEBI:606564)

This is the pathway: Relationship between inflammation, COX-2 and EGFR
Organism: Homo sapiens. WikiPathways WP4483.
Classified as: arachidonic acid metabolic pathway

Arachidonic acid metabolic pathway can be activated by inflammation (stimulus). Arachidonic acid is released from membrane phospholipids by a phospholipase A2 (PLA-2) enzyme and converted to bioactive PGE-2 by COX-2. PGE2 induces transactivation of the EGFR by triggering Src and PGE2, an important regulator of CYP19A1 gene expression, stimulates CYP19A1 activity to increase localized estrogen 17-beta-estradiol (E2). The E2 binds to the classical ER to promote its dimerization and translocation to the nucleus where it modulates the expression of estrogen target genes (COX-2). The interaction of E2 with ER-alpha also activates signaling cascades that promote cell proliferation, such as the activation of c-Src tyrosine kinase (Src). Src activation stimulates a matrix metalloproteinase cascade that culminates in liberating the EGF. The free EGF ligand binds to EGFR family receptors that activate ERK signaling cascade. Cytosolic phospholipase A2 (cPLA) is a substrate for ERK and phosphorylation of cPLA (cPLAp), promoting its association with intracellular membranes such as those of the endoplasmic reticulum and mitochondria releasing lysophospholipids and arachidonic acid from these membranes. COX-2 catalyzes the conversion of arachidonic acid into PGE-2. 

These key molecules and pathways that connect chronic inflammation with inflammation-associated oncogenic transformation could be targeted by drugs or natural products for novel preventive and therapeutic strategies for malignant mesothelioma.

Diagram labels: Stimulus; PLA-2; DNA; Nucleus
References:
- Nuvoli B et al. (2013) Cyclooxygenase-2, epidermal growth factor receptor, and aromatase signaling in inflammation and mesothelioma. Mol Cancer Ther. PMID 23729401